methacrylaldehyde (part 10 of 27)
Homo sapiens, Comparative Toxicogenomics Database, MeSH C039175

- [Air Pollutants results in increased abundance of [Acrolein co-treated with methacrylaldehyde co-treated with alpha-pinene co-treated with Ozone]] which results in increased oxidation of GON4L mRNA (PMID 32699268)
- [Acrolein co-treated with methacrylaldehyde co-treated with alpha-pinene co-treated with Ozone] results in decreased expression of GOPC mRNA (PMID 32699268)
- [Air Pollutants results in increased abundance of [Acrolein co-treated with methacrylaldehyde co-treated with alpha-pinene co-treated with Ozone]] which results in decreased expression of GOPC mRNA (PMID 32699268)
- [Acrolein co-treated with methacrylaldehyde co-treated with alpha-pinene co-treated with Ozone] results in decreased expression of and results in increased oxidation of GORASP2 mRNA (PMID 32699268)
- [Air Pollutants results in increased abundance of [Acrolein co-treated with methacrylaldehyde co-treated with alpha-pinene co-treated with Ozone]] which results in decreased expression of and results in increased oxidation of GORASP2 mRNA (PMID 32699268)
- [Acrolein co-treated with methacrylaldehyde co-treated with alpha-pinene co-treated with Ozone] results in increased expression of GOSR2 mRNA (PMID 32699268)
- [Acrolein co-treated with methacrylaldehyde co-treated with Ozone] results in increased expression of GOSR2 mRNA (PMID 32845096)
- [Air Pollutants results in increased abundance of [Acrolein co-treated with methacrylaldehyde co-treated with alpha-pinene co-treated with Ozone]] which results in increased expression of GOSR2 mRNA (PMID 32699268)
- [Acrolein co-treated with methacrylaldehyde co-treated with alpha-pinene co-treated with Ozone] results in increased oxidation of GOT2 mRNA (PMID 32699268)
- [Air Pollutants results in increased abundance of [Acrolein co-treated with methacrylaldehyde co-treated with alpha-pinene co-treated with Ozone]] which results in increased oxidation of GOT2 mRNA (PMID 32699268)
- [Acrolein co-treated with methacrylaldehyde co-treated with alpha-pinene co-treated with Ozone] results in increased expression of GPATCH2L mRNA (PMID 32699268)
- [Air Pollutants results in increased abundance of [Acrolein co-treated with methacrylaldehyde co-treated with alpha-pinene co-treated with Ozone]] which results in increased expression of GPATCH2L mRNA (PMID 32699268)
- [Acrolein co-treated with methacrylaldehyde co-treated with alpha-pinene co-treated with Ozone] results in decreased expression of and results in increased oxidation of GPBP1 mRNA (PMID 32699268)
- [Air Pollutants results in increased abundance of [Acrolein co-treated with methacrylaldehyde co-treated with alpha-pinene co-treated with Ozone]] which results in decreased expression of and results in increased oxidation of GPBP1 mRNA (PMID 32699268)
- [Acrolein co-treated with methacrylaldehyde co-treated with alpha-pinene co-treated with Ozone] results in increased oxidation of GPR108 mRNA (PMID 32699268)
- [Air Pollutants results in increased abundance of [Acrolein co-treated with methacrylaldehyde co-treated with alpha-pinene co-treated with Ozone]] which results in increased oxidation of GPR108 mRNA (PMID 32699268)
- [Acrolein co-treated with methacrylaldehyde co-treated with alpha-pinene co-treated with Ozone] results in decreased expression of GPR161 mRNA (PMID 32699268)
- [Air Pollutants results in increased abundance of [Acrolein co-treated with methacrylaldehyde co-treated with alpha-pinene co-treated with Ozone]] which results in decreased expression of GPR161 mRNA (PMID 32699268)
- [Acrolein co-treated with methacrylaldehyde co-treated with alpha-pinene co-treated with Ozone] results in increased oxidation of GPS1 mRNA (PMID 32699268)
- [Air Pollutants results in increased abundance of [Acrolein co-treated with methacrylaldehyde co-treated with alpha-pinene co-treated with Ozone]] which results in increased oxidation of GPS1 mRNA (PMID 32699268)
- [Acrolein co-treated with methacrylaldehyde co-treated with Ozone] results in increased oxidation of GPX1 mRNA (PMID 32845096)
- [Acrolein co-treated with methacrylaldehyde co-treated with alpha-pinene co-treated with Ozone] results in decreased expression of GRAMD1B mRNA (PMID 32699268)
- [Air Pollutants results in increased abundance of [Acrolein co-treated with methacrylaldehyde co-treated with alpha-pinene co-treated with Ozone]] which results in decreased expression of GRAMD1B mRNA (PMID 32699268)
- [Acrolein co-treated with methacrylaldehyde co-treated with alpha-pinene co-treated with Ozone] results in increased oxidation of GRAMD2B mRNA (PMID 32699268)
- [Air Pollutants results in increased abundance of [Acrolein co-treated with methacrylaldehyde co-treated with alpha-pinene co-treated with Ozone]] which results in increased oxidation of GRAMD2B mRNA (PMID 32699268)
- [Acrolein co-treated with methacrylaldehyde co-treated with alpha-pinene co-treated with Ozone] results in decreased expression of GRB10 mRNA (PMID 32699268)
- [Air Pollutants results in increased abundance of [Acrolein co-treated with methacrylaldehyde co-treated with alpha-pinene co-treated with Ozone]] which results in decreased expression of GRB10 mRNA (PMID 32699268)
- [Acrolein co-treated with methacrylaldehyde co-treated with alpha-pinene co-treated with Ozone] results in increased expression of GRB7 mRNA (PMID 32699268)
- [Air Pollutants results in increased abundance of [Acrolein co-treated with methacrylaldehyde co-treated with alpha-pinene co-treated with Ozone]] which results in increased expression of GRB7 mRNA (PMID 32699268)
- [Acrolein co-treated with methacrylaldehyde co-treated with alpha-pinene co-treated with Ozone] results in increased oxidation of GRK6 mRNA (PMID 32699268)
- [Acrolein co-treated with methacrylaldehyde co-treated with Ozone] results in increased oxidation of GRK6 mRNA (PMID 32845096)
- [Air Pollutants results in increased abundance of [Acrolein co-treated with methacrylaldehyde co-treated with alpha-pinene co-treated with Ozone]] which results in increased oxidation of GRK6 mRNA (PMID 32699268)
- [Acrolein co-treated with methacrylaldehyde co-treated with alpha-pinene co-treated with Ozone] results in increased oxidation of GRN mRNA (PMID 32699268)
- [Acrolein co-treated with methacrylaldehyde co-treated with Ozone] results in increased oxidation of GRN mRNA (PMID 32845096)
- [Air Pollutants results in increased abundance of [Acrolein co-treated with methacrylaldehyde co-treated with alpha-pinene co-treated with Ozone]] which results in increased oxidation of GRN mRNA (PMID 32699268)
- [Acrolein co-treated with methacrylaldehyde co-treated with alpha-pinene co-treated with Ozone] results in increased expression of GSE1 mRNA (PMID 32699268)
- [Air Pollutants results in increased abundance of [Acrolein co-treated with methacrylaldehyde co-treated with alpha-pinene co-treated with Ozone]] which results in increased expression of GSE1 mRNA (PMID 32699268)
- [Acrolein co-treated with methacrylaldehyde co-treated with alpha-pinene co-treated with Ozone] results in increased oxidation of GTF2F1 mRNA (PMID 32699268)
- [Air Pollutants results in increased abundance of [Acrolein co-treated with methacrylaldehyde co-treated with alpha-pinene co-treated with Ozone]] which results in increased oxidation of GTF2F1 mRNA (PMID 32699268)
- [Acrolein co-treated with methacrylaldehyde co-treated with alpha-pinene co-treated with Ozone] results in decreased expression of GTF2H3 mRNA (PMID 32699268)
- [Air Pollutants results in increased abundance of [Acrolein co-treated with methacrylaldehyde co-treated with alpha-pinene co-treated with Ozone]] which results in decreased expression of GTF2H3 mRNA (PMID 32699268)
- [Acrolein co-treated with methacrylaldehyde co-treated with alpha-pinene co-treated with Ozone] results in decreased expression of GTF3C2 mRNA (PMID 32699268)
- [Air Pollutants results in increased abundance of [Acrolein co-treated with methacrylaldehyde co-treated with alpha-pinene co-treated with Ozone]] which results in decreased expression of GTF3C2 mRNA (PMID 32699268)
- [Acrolein co-treated with methacrylaldehyde co-treated with alpha-pinene co-treated with Ozone] results in increased oxidation of GTPBP10 mRNA (PMID 32699268)
- [Air Pollutants results in increased abundance of [Acrolein co-treated with methacrylaldehyde co-treated with alpha-pinene co-treated with Ozone]] which results in increased oxidation of GTPBP10 mRNA (PMID 32699268)
- [Acrolein co-treated with methacrylaldehyde co-treated with alpha-pinene co-treated with Ozone] results in increased expression of and results in increased oxidation of GTPBP2 mRNA (PMID 32699268)
- [Air Pollutants results in increased abundance of [Acrolein co-treated with methacrylaldehyde co-treated with alpha-pinene co-treated with Ozone]] which results in increased expression of and results in increased oxidation of GTPBP2 mRNA (PMID 32699268)
- [Acrolein co-treated with methacrylaldehyde co-treated with alpha-pinene co-treated with Ozone] results in increased expression of and results in increased oxidation of GUCD1 mRNA (PMID 32699268)
- [Air Pollutants results in increased abundance of [Acrolein co-treated with methacrylaldehyde co-treated with alpha-pinene co-treated with Ozone]] which results in increased expression of and results in increased oxidation of GUCD1 mRNA (PMID 32699268)
- [Acrolein co-treated with methacrylaldehyde co-treated with alpha-pinene co-treated with Ozone] results in decreased expression of GUF1 mRNA (PMID 32699268)
- [Air Pollutants results in increased abundance of [Acrolein co-treated with methacrylaldehyde co-treated with alpha-pinene co-treated with Ozone]] which results in decreased expression of GUF1 mRNA (PMID 32699268)
- [Acrolein co-treated with methacrylaldehyde co-treated with alpha-pinene co-treated with Ozone] results in increased oxidation of GUK1 mRNA (PMID 32699268)
- [Air Pollutants results in increased abundance of [Acrolein co-treated with methacrylaldehyde co-treated with alpha-pinene co-treated with Ozone]] which results in increased oxidation of GUK1 mRNA (PMID 32699268)
- [Acrolein co-treated with methacrylaldehyde co-treated with alpha-pinene co-treated with Ozone] results in increased expression of and results in increased oxidation of GUSB mRNA (PMID 32699268)
- [Acrolein co-treated with methacrylaldehyde co-treated with Ozone] results in increased oxidation of GUSB mRNA (PMID 32845096)
- [Air Pollutants results in increased abundance of [Acrolein co-treated with methacrylaldehyde co-treated with alpha-pinene co-treated with Ozone]] which results in increased expression of and results in increased oxidation of GUSB mRNA (PMID 32699268)
- [Acrolein co-treated with methacrylaldehyde co-treated with alpha-pinene co-treated with Ozone] results in increased oxidation of GYS1 mRNA (PMID 32699268)
- [Air Pollutants results in increased abundance of [Acrolein co-treated with methacrylaldehyde co-treated with alpha-pinene co-treated with Ozone]] which results in increased oxidation of GYS1 mRNA (PMID 32699268)
- [Acrolein co-treated with methacrylaldehyde co-treated with alpha-pinene co-treated with Ozone] results in increased expression of H1-3 mRNA (PMID 32699268)
- [Air Pollutants results in increased abundance of [Acrolein co-treated with methacrylaldehyde co-treated with alpha-pinene co-treated with Ozone]] which results in increased expression of H1-3 mRNA (PMID 32699268)
- [Acrolein co-treated with methacrylaldehyde co-treated with alpha-pinene co-treated with Ozone] results in increased expression of H2AC6 mRNA (PMID 32699268)
- [Air Pollutants results in increased abundance of [Acrolein co-treated with methacrylaldehyde co-treated with alpha-pinene co-treated with Ozone]] which results in increased expression of H2AC6 mRNA (PMID 32699268)
- [Acrolein co-treated with methacrylaldehyde co-treated with alpha-pinene co-treated with Ozone] results in increased expression of H2BC11 mRNA (PMID 32699268)
- [Air Pollutants results in increased abundance of [Acrolein co-treated with methacrylaldehyde co-treated with alpha-pinene co-treated with Ozone]] which results in increased expression of H2BC11 mRNA (PMID 32699268)
- [Acrolein co-treated with methacrylaldehyde co-treated with alpha-pinene co-treated with Ozone] results in increased oxidation of H3-3B mRNA (PMID 32699268)
- [Air Pollutants results in increased abundance of [Acrolein co-treated with methacrylaldehyde co-treated with alpha-pinene co-treated with Ozone]] which results in increased oxidation of H3-3B mRNA (PMID 32699268)
- [Acrolein co-treated with methacrylaldehyde co-treated with alpha-pinene co-treated with Ozone] results in increased expression of H3C11 mRNA (PMID 32699268)
- [Air Pollutants results in increased abundance of [Acrolein co-treated with methacrylaldehyde co-treated with alpha-pinene co-treated with Ozone]] which results in increased expression of H3C11 mRNA (PMID 32699268)
- [Acrolein co-treated with methacrylaldehyde co-treated with alpha-pinene co-treated with Ozone] results in increased expression of H3C4 mRNA (PMID 32699268)
- [Air Pollutants results in increased abundance of [Acrolein co-treated with methacrylaldehyde co-treated with alpha-pinene co-treated with Ozone]] which results in increased expression of H3C4 mRNA (PMID 32699268)
- [Acrolein co-treated with methacrylaldehyde co-treated with alpha-pinene co-treated with Ozone] results in increased expression of H4C9 mRNA (PMID 32699268)
- [Air Pollutants results in increased abundance of [Acrolein co-treated with methacrylaldehyde co-treated with alpha-pinene co-treated with Ozone]] which results in increased expression of H4C9 mRNA (PMID 32699268)
- [Acrolein co-treated with methacrylaldehyde co-treated with alpha-pinene co-treated with Ozone] results in increased oxidation of HACD3 mRNA (PMID 32699268)
- [Air Pollutants results in increased abundance of [Acrolein co-treated with methacrylaldehyde co-treated with alpha-pinene co-treated with Ozone]] which results in increased oxidation of HACD3 mRNA (PMID 32699268)
- [Acrolein co-treated with methacrylaldehyde co-treated with alpha-pinene co-treated with Ozone] results in increased oxidation of HACL2 mRNA (PMID 32699268)
- [Air Pollutants results in increased abundance of [Acrolein co-treated with methacrylaldehyde co-treated with alpha-pinene co-treated with Ozone]] which results in increased oxidation of HACL2 mRNA (PMID 32699268)
- [Acrolein co-treated with methacrylaldehyde co-treated with alpha-pinene co-treated with Ozone] results in increased oxidation of HADHA mRNA (PMID 32699268)
- [Air Pollutants results in increased abundance of [Acrolein co-treated with methacrylaldehyde co-treated with alpha-pinene co-treated with Ozone]] which results in increased oxidation of HADHA mRNA (PMID 32699268)
- [Acrolein co-treated with methacrylaldehyde co-treated with alpha-pinene co-treated with Ozone] results in decreased expression of HAPSTR1 mRNA (PMID 32699268)
- [Air Pollutants results in increased abundance of [Acrolein co-treated with methacrylaldehyde co-treated with alpha-pinene co-treated with Ozone]] which results in decreased expression of HAPSTR1 mRNA (PMID 32699268)
- [Acrolein co-treated with methacrylaldehyde co-treated with alpha-pinene co-treated with Ozone] results in decreased expression of HARS1 mRNA (PMID 32699268)
- [Air Pollutants results in increased abundance of [Acrolein co-treated with methacrylaldehyde co-treated with alpha-pinene co-treated with Ozone]] which results in decreased expression of HARS1 mRNA (PMID 32699268)
- [Acrolein co-treated with methacrylaldehyde co-treated with alpha-pinene co-treated with Ozone] results in increased oxidation of HARS2 mRNA (PMID 32699268)
- [Air Pollutants results in increased abundance of [Acrolein co-treated with methacrylaldehyde co-treated with alpha-pinene co-treated with Ozone]] which results in increased oxidation of HARS2 mRNA (PMID 32699268)
- [Acrolein co-treated with methacrylaldehyde co-treated with alpha-pinene co-treated with Ozone] results in increased oxidation of HAUS1 mRNA (PMID 32699268)
- [Air Pollutants results in increased abundance of [Acrolein co-treated with methacrylaldehyde co-treated with alpha-pinene co-treated with Ozone]] which results in increased oxidation of HAUS1 mRNA (PMID 32699268)
- [Acrolein co-treated with methacrylaldehyde co-treated with alpha-pinene co-treated with Ozone] results in decreased expression of HAUS2 mRNA (PMID 32699268)
- [Air Pollutants results in increased abundance of [Acrolein co-treated with methacrylaldehyde co-treated with alpha-pinene co-treated with Ozone]] which results in decreased expression of HAUS2 mRNA (PMID 32699268)
- [Acrolein co-treated with methacrylaldehyde co-treated with alpha-pinene co-treated with Ozone] results in decreased expression of HBEGF mRNA (PMID 32699268)
- [Air Pollutants results in increased abundance of [Acrolein co-treated with methacrylaldehyde co-treated with alpha-pinene co-treated with Ozone]] which results in decreased expression of HBEGF mRNA (PMID 32699268)
- [Acrolein co-treated with methacrylaldehyde co-treated with alpha-pinene co-treated with Ozone] results in increased oxidation of HBS1L mRNA (PMID 32699268)
- [Air Pollutants results in increased abundance of [Acrolein co-treated with methacrylaldehyde co-treated with alpha-pinene co-treated with Ozone]] which results in increased oxidation of HBS1L mRNA (PMID 32699268)
- [Acrolein co-treated with methacrylaldehyde co-treated with alpha-pinene co-treated with Ozone] results in decreased expression of HDAC5 mRNA (PMID 32699268)
- [Air Pollutants results in increased abundance of [Acrolein co-treated with methacrylaldehyde co-treated with alpha-pinene co-treated with Ozone]] which results in decreased expression of HDAC5 mRNA (PMID 32699268)
- [Acrolein co-treated with methacrylaldehyde co-treated with alpha-pinene co-treated with Ozone] results in increased expression of and results in increased oxidation of HDAC6 mRNA (PMID 32699268)
- [Air Pollutants results in increased abundance of [Acrolein co-treated with methacrylaldehyde co-treated with alpha-pinene co-treated with Ozone]] which results in increased expression of and results in increased oxidation of HDAC6 mRNA (PMID 32699268)
- [Acrolein co-treated with methacrylaldehyde co-treated with alpha-pinene co-treated with Ozone] results in increased oxidation of HDAC7 mRNA (PMID 32699268)
- [Air Pollutants results in increased abundance of [Acrolein co-treated with methacrylaldehyde co-treated with alpha-pinene co-treated with Ozone]] which results in increased oxidation of HDAC7 mRNA (PMID 32699268)
- [Acrolein co-treated with methacrylaldehyde co-treated with alpha-pinene co-treated with Ozone] results in increased expression of HDDC2 mRNA (PMID 32699268)
- [Air Pollutants results in increased abundance of [Acrolein co-treated with methacrylaldehyde co-treated with alpha-pinene co-treated with Ozone]] which results in increased expression of HDDC2 mRNA (PMID 32699268)
- [Acrolein co-treated with methacrylaldehyde co-treated with alpha-pinene co-treated with Ozone] results in increased expression of HDDC3 mRNA (PMID 32699268)
- [Air Pollutants results in increased abundance of [Acrolein co-treated with methacrylaldehyde co-treated with alpha-pinene co-treated with Ozone]] which results in increased expression of HDDC3 mRNA (PMID 32699268)
- [Acrolein co-treated with methacrylaldehyde co-treated with alpha-pinene co-treated with Ozone] results in increased oxidation of HEATR5A mRNA (PMID 32699268)
- [Acrolein co-treated with methacrylaldehyde co-treated with Ozone] results in decreased expression of HEATR5A mRNA (PMID 32845096)
- [Air Pollutants results in increased abundance of [Acrolein co-treated with methacrylaldehyde co-treated with alpha-pinene co-treated with Ozone]] which results in increased oxidation of HEATR5A mRNA (PMID 32699268)
- [Acrolein co-treated with methacrylaldehyde co-treated with alpha-pinene co-treated with Ozone] results in increased oxidation of HECTD2 mRNA (PMID 32699268)
- [Air Pollutants results in increased abundance of [Acrolein co-treated with methacrylaldehyde co-treated with alpha-pinene co-treated with Ozone]] which results in increased oxidation of HECTD2 mRNA (PMID 32699268)
- [Acrolein co-treated with methacrylaldehyde co-treated with alpha-pinene co-treated with Ozone] results in increased oxidation of HELLS mRNA (PMID 32699268)
- [Air Pollutants results in increased abundance of [Acrolein co-treated with methacrylaldehyde co-treated with alpha-pinene co-treated with Ozone]] which results in increased oxidation of HELLS mRNA (PMID 32699268)
- [Acrolein co-treated with methacrylaldehyde co-treated with alpha-pinene co-treated with Ozone] results in decreased expression of HELZ mRNA (PMID 32699268)
- [Air Pollutants results in increased abundance of [Acrolein co-treated with methacrylaldehyde co-treated with alpha-pinene co-treated with Ozone]] which results in decreased expression of HELZ mRNA (PMID 32699268)
- [Acrolein co-treated with methacrylaldehyde co-treated with alpha-pinene co-treated with Ozone] results in decreased expression of HERC2 mRNA (PMID 32699268)
- [Air Pollutants results in increased abundance of [Acrolein co-treated with methacrylaldehyde co-treated with alpha-pinene co-treated with Ozone]] which results in decreased expression of HERC2 mRNA (PMID 32699268)
- [Acrolein co-treated with methacrylaldehyde co-treated with alpha-pinene co-treated with Ozone] results in decreased expression of HEXB mRNA (PMID 32699268)
- [Air Pollutants results in increased abundance of [Acrolein co-treated with methacrylaldehyde co-treated with alpha-pinene co-treated with Ozone]] which results in decreased expression of HEXB mRNA (PMID 32699268)
- [Acrolein co-treated with methacrylaldehyde co-treated with alpha-pinene co-treated with Ozone] results in increased oxidation of HGS mRNA (PMID 32699268)
- [Acrolein co-treated with methacrylaldehyde co-treated with Ozone] results in increased expression of HGS mRNA (PMID 32845096)
- [Air Pollutants results in increased abundance of [Acrolein co-treated with methacrylaldehyde co-treated with alpha-pinene co-treated with Ozone]] which results in increased oxidation of HGS mRNA (PMID 32699268)
- [Acrolein co-treated with methacrylaldehyde co-treated with alpha-pinene co-treated with Ozone] results in increased oxidation of HIBADH mRNA (PMID 32699268)
- [Air Pollutants results in increased abundance of [Acrolein co-treated with methacrylaldehyde co-treated with alpha-pinene co-treated with Ozone]] which results in increased oxidation of HIBADH mRNA (PMID 32699268)
- [Acrolein co-treated with methacrylaldehyde co-treated with alpha-pinene co-treated with Ozone] results in increased expression of HIC2 mRNA (PMID 32699268)
- [Acrolein co-treated with methacrylaldehyde co-treated with Ozone] results in increased expression of HIC2 mRNA (PMID 32845096)
- [Air Pollutants results in increased abundance of [Acrolein co-treated with methacrylaldehyde co-treated with alpha-pinene co-treated with Ozone]] which results in increased expression of HIC2 mRNA (PMID 32699268)
- [Acrolein co-treated with methacrylaldehyde co-treated with alpha-pinene co-treated with Ozone] affects the expression of and affects the oxidation of HIF1A mRNA (PMID 32699268)
- [Acrolein co-treated with methacrylaldehyde co-treated with Ozone] affects the expression of HIF1A mRNA (PMID 32845096)
- [Air Pollutants results in increased abundance of [Acrolein co-treated with methacrylaldehyde co-treated with alpha-pinene co-treated with Ozone]] which affects the expression of and affects the oxidation of HIF1A mRNA (PMID 32699268)
- [Acrolein co-treated with methacrylaldehyde co-treated with alpha-pinene co-treated with Ozone] results in increased oxidation of HIKESHI mRNA (PMID 32699268)
- [Air Pollutants results in increased abundance of [Acrolein co-treated with methacrylaldehyde co-treated with alpha-pinene co-treated with Ozone]] which results in increased oxidation of HIKESHI mRNA (PMID 32699268)
- [Acrolein co-treated with methacrylaldehyde co-treated with alpha-pinene co-treated with Ozone] results in increased oxidation of HIP1R mRNA (PMID 32699268)
- [Air Pollutants results in increased abundance of [Acrolein co-treated with methacrylaldehyde co-treated with alpha-pinene co-treated with Ozone]] which results in increased oxidation of HIP1R mRNA (PMID 32699268)
- [Acrolein co-treated with methacrylaldehyde co-treated with alpha-pinene co-treated with Ozone] results in decreased expression of HIPK2 mRNA (PMID 32699268)
- [Air Pollutants results in increased abundance of [Acrolein co-treated with methacrylaldehyde co-treated with alpha-pinene co-treated with Ozone]] which results in decreased expression of HIPK2 mRNA (PMID 32699268)
- [Acrolein co-treated with methacrylaldehyde co-treated with alpha-pinene co-treated with Ozone] results in increased expression of HIVEP3 mRNA (PMID 32699268)
- [Air Pollutants results in increased abundance of [Acrolein co-treated with methacrylaldehyde co-treated with alpha-pinene co-treated with Ozone]] which results in increased expression of HIVEP3 mRNA (PMID 32699268)
- [Acrolein co-treated with methacrylaldehyde co-treated with alpha-pinene co-treated with Ozone] results in increased oxidation of HLA-C mRNA (PMID 32699268)
- [Acrolein co-treated with methacrylaldehyde co-treated with Ozone] results in increased oxidation of HLA-C mRNA (PMID 32845096)
- [Air Pollutants results in increased abundance of [Acrolein co-treated with methacrylaldehyde co-treated with alpha-pinene co-treated with Ozone]] which results in increased oxidation of HLA-C mRNA (PMID 32699268)
- [Acrolein co-treated with methacrylaldehyde co-treated with alpha-pinene co-treated with Ozone] results in decreased expression of HMBS mRNA (PMID 32699268)
- [Air Pollutants results in increased abundance of [Acrolein co-treated with methacrylaldehyde co-treated with alpha-pinene co-treated with Ozone]] which results in decreased expression of HMBS mRNA (PMID 32699268)
- [Acrolein co-treated with methacrylaldehyde co-treated with alpha-pinene co-treated with Ozone] results in increased expression of HMGA1 mRNA (PMID 32699268)
- [Air Pollutants results in increased abundance of [Acrolein co-treated with methacrylaldehyde co-treated with alpha-pinene co-treated with Ozone]] which results in increased expression of HMGA1 mRNA (PMID 32699268)
- [Acrolein co-treated with methacrylaldehyde co-treated with alpha-pinene co-treated with Ozone] results in increased expression of HMGB3 mRNA (PMID 32699268)
- [Air Pollutants results in increased abundance of [Acrolein co-treated with methacrylaldehyde co-treated with alpha-pinene co-treated with Ozone]] which results in increased expression of HMGB3 mRNA (PMID 32699268)
- [Acrolein co-treated with methacrylaldehyde co-treated with alpha-pinene co-treated with Ozone] results in increased oxidation of HMGN1 mRNA (PMID 32699268)
- [Acrolein co-treated with methacrylaldehyde co-treated with Ozone] results in increased oxidation of HMGN1 mRNA (PMID 32845096)
- [Air Pollutants results in increased abundance of [Acrolein co-treated with methacrylaldehyde co-treated with alpha-pinene co-treated with Ozone]] which results in increased oxidation of HMGN1 mRNA (PMID 32699268)
- [Acrolein co-treated with methacrylaldehyde co-treated with alpha-pinene co-treated with Ozone] results in decreased expression of HMGXB4 mRNA (PMID 32699268)
- [Air Pollutants results in increased abundance of [Acrolein co-treated with methacrylaldehyde co-treated with alpha-pinene co-treated with Ozone]] which results in decreased expression of HMGXB4 mRNA (PMID 32699268)
- [Acrolein co-treated with methacrylaldehyde co-treated with alpha-pinene co-treated with Ozone] results in decreased expression of HMMR mRNA (PMID 32699268)
- [Air Pollutants results in increased abundance of [Acrolein co-treated with methacrylaldehyde co-treated with alpha-pinene co-treated with Ozone]] which results in decreased expression of HMMR mRNA (PMID 32699268)
- [Acrolein co-treated with methacrylaldehyde co-treated with alpha-pinene co-treated with Ozone] results in increased oxidation of HNRNPA1 mRNA (PMID 32699268)
- [Air Pollutants results in increased abundance of [Acrolein co-treated with methacrylaldehyde co-treated with alpha-pinene co-treated with Ozone]] which results in increased oxidation of HNRNPA1 mRNA (PMID 32699268)
- [Acrolein co-treated with methacrylaldehyde co-treated with alpha-pinene co-treated with Ozone] results in decreased expression of and results in increased oxidation of HNRNPAB mRNA (PMID 32699268)
- [Acrolein co-treated with methacrylaldehyde co-treated with Ozone] results in increased oxidation of HNRNPAB mRNA (PMID 32845096)
- [Air Pollutants results in increased abundance of [Acrolein co-treated with methacrylaldehyde co-treated with alpha-pinene co-treated with Ozone]] which results in decreased expression of and results in increased oxidation of HNRNPAB mRNA (PMID 32699268)
